SYP: pathway-derived functional interactions
Reactome functional interaction network. Organism: Homo sapiens.

- SYP is functionally linked, without direction, to [same complex, shared input] SNAP25, STX1A.
- SYP is functionally linked, without direction, to [same complex] BSN, CTBP2, DNAJC5, OTOF, PCLO, RAB3A, SLC17A8, SYN1, VAMP2.